protein NEDDylation

Organism: Homo sapiens
Source: HumanCyc (gene list; steps from MetaCyc)

Steps:
1. an [E1 NEDD8-activating enzyme]-L-cysteine + a [NEDD8] C-terminal glycine + ATP => an [E1 NEDD8-activating enzyme]-S-[NEDD8 protein]-yl-L-cysteine + AMP + diphosphate (EC 6.2.1.64; RXN-18742)
   enzyme: E1 NEDD8-activating enzyme, encoded by NAE1 + UBA3; located in plasma membrane (sensu Animalia), cytoplasm
2. an [E1 NEDD8-activating enzyme]-S-[NEDD8 protein]-yl-L-cysteine + an [E2 NEDD8-conjugating enzyme]-L-cysteine => an [E1 NEDD8-activating enzyme]-L-cysteine + an [E2 NEDD8-conjugating enzyme]-S-[NEDD8-protein]-yl-L-cysteine (EC 2.3.2.34; RXN-18741)
   enzyme: E2 NEDD8-conjugating enzyme, encoded by UBE2M; located in extracellular space, cytoplasm
3. an [E2 NEDD8-conjugating enzyme]-S-[NEDD8-protein]-yl-L-cysteine + a [cullin]-L-lysine => an [E2 NEDD8-conjugating enzyme]-L-cysteine + a [cullin]-N6-[NEDD8-protein]-yl-L-lysine + H+ (EC 2.3.2.32; RXN-18740)
   enzyme: E3 NEDD8 transferase, encoded by DCUN1D1 + CUL1 + RBX1; located in cytosol, nucleus

Genes (6): NAE1, UBA3, UBE2M, DCUN1D1, CUL1, RBX1

Identifier: PWY-7899
Synonyms: protein neddylation
Pathway class: Protein Modification
Expected taxonomic range: Eukaryota

Summary (from the reference record of this pathway):
This pathway describes the process of protein NEDDylation, and refers to the mammaliam NEDD8 protein. The yeast counterpart is the G3O-29736 protein.

NEDD8 proteins (neural-precursor-cell expressed developmentally down-regulated protein 8) are small ubiquitin-like proteins that are covalently conjugated to a limited number of cellular proteins in a manner analogous to ubiquitination. The attachment of NEDD8 to proteins is known as neddylation.

Like ubiquitin, the NEDD8 proteins end with two glycine residues. An [E1 NEDD8-activating enzyme], which is a heterodimer composed of HS08411 and HS07200 subunits, activates NEDD8 in an ATP-dependent reaction by forming a high-energy thioester intermediate between NEDD8 and one of its cysteine residues [PMID 14690597]. The activated NEDD8 is subsequently transferred to a cysteine residue of an [E2 NEDD8-conjugating enzyme] (such as the human HS05432 and UBE2F [PMID 19250909]), and is eventually conjugated to a lysine residue of specific substrates in the presence of the appropriate E3 transferase [PMID 9694792, 10207026].

The primary known substrates of NEDD8 modification are the cullin subunits of some forms of EC 2.3.2.27 that are not able to bind a protein substrate directly. These E3 proteins form a complex with a cullin protein and a substrate recognition subunit (SRS), and often include an adaptor that links the SRS to the complex. The complexes are known as CRLs for Cullin-RING ubiquitin Ligases (although technically they are not ligases). Within the CRL complexes, the cullin protein serves as a scaffold that connects the E3 trransferase and the adapter/substrate-binding protein sub-complex [PMID 15688063]. However, the complex is not active until a conserved lysine residue of the cullin protein is neddylated [PMID 10781063, 10713156, 15021886].

CRLs comprise the largest known category of ubiquitin ligases, and regulate an extensive number of dynamic cellular processes, including multiple aspects of the cell cycle, transcription, signal transduction, and development [PMID 18282298]. By controling the activity of the CRLs, neddylation helps regulate these processes.

In the absence of NEDD8, the cullin protein binds the CAND1 protein, which prevents the cullin from binding the HS03694 adapter protein and form a functional complex [PMID 12504026, 15537541]. The binding of NEDD8 to a C-terminal lysine residue results in a conformation change, dissociating CAND1 and enabling the formation of an active complex [PMID 12504025].

Several proteases, including the human UCHL1, UCHL3, USP21, COP9, and NEDP1 proteins, can remove NEDD8 from its protein conjugates.
